CellML model, repository biosimulations/biosimulations-physiome: Modeling the mammalian circadian clock: sensitivity analysis and multiplicity of oscillatory mechanisms

Publication: PMID 15363675

This is an import for the model "leloup_2004_1.1model.cellml". It is used to define a reoccuring structure within the model and may be used for multiple equations in the model. This file is known to run only in OpenCell in conjunction with the base file.
Modeling the mammalian circadian clock: sensitivity analysis and multiplicity of oscillatory mechanisms, Jean-Christophe Leloup and Albert Goldbeter, 2004, Journal of Theoretical Biology, 230, 541-562. PubMed ID: 15363675

Component interface
  values: M = M_init nanomolar
  d(M)/dtime = vs * A^c / (B^c + A^c) - (vm * M / (Km + M) + kdm * M)